Pathway figure: Multibiomarker approach to assess the magnitude of occupational exposure and effects induced by a mixture of metals
Paper: Multibiomarker approach to assess the magnitude of occupational exposure and effects induced by a mixture of metals. V Lopes de Andrade, et al. Toxicol Appl Pharmacol. ;429:115684-115684. PMC8449837, F1

Caption: Heme biosynthetic pathway. Steps are catalysed by (1) delta-aminolevulinic acid synthetase (ALAS), (2) ALA dehydratase (ALAD), (3) uroporphyrinogen I synthetase, (4) uroporphyrinogen III cosynthetase, (5) uroporphyrinogen decarboxylase, (6) coproporphyrinogen oxidase, (7) protoporphyrinogen oxidase, and (8) ferrochelatase. Adapted from .
